Mercuric Chloride (part 2 of 2)
Homo sapiens, Comparative Toxicogenomics Database, MeSH D008627

- [NOG protein co-treated with Mercuric Chloride co-treated with dorsomorphin co-treated with 4-(5-benzo(1,3)dioxol-5-yl-4-pyridin-2-yl-1H-imidazol-2-yl)benzamide] results in decreased expression of TPSG1 mRNA (PMID 27188386)
- [NOG protein co-treated with Mercuric Chloride co-treated with dorsomorphin co-treated with 4-(5-benzo(1,3)dioxol-5-yl-4-pyridin-2-yl-1H-imidazol-2-yl)benzamide] results in increased expression of NQO1 mRNA (PMID 27188386)
- [NOG protein co-treated with Mercuric Chloride co-treated with dorsomorphin co-treated with 4-(5-benzo(1,3)dioxol-5-yl-4-pyridin-2-yl-1H-imidazol-2-yl)benzamide] results in increased expression of PIAS2 mRNA (PMID 27188386)
- [NOG protein co-treated with Mercuric Chloride co-treated with dorsomorphin co-treated with 4-(5-benzo(1,3)dioxol-5-yl-4-pyridin-2-yl-1H-imidazol-2-yl)benzamide] results in increased expression of PIR mRNA (PMID 27188386)
- [NOG protein co-treated with Mercuric Chloride co-treated with dorsomorphin co-treated with 4-(5-benzo(1,3)dioxol-5-yl-4-pyridin-2-yl-1H-imidazol-2-yl)benzamide] results in increased expression of RNF32 mRNA (PMID 27188386)
- [NOG protein co-treated with Mercuric Chloride co-treated with dorsomorphin co-treated with 4-(5-benzo(1,3)dioxol-5-yl-4-pyridin-2-yl-1H-imidazol-2-yl)benzamide] results in increased expression of SFXN5 mRNA (PMID 27188386)
- [NOG protein co-treated with Mercuric Chloride co-treated with dorsomorphin co-treated with 4-(5-benzo(1,3)dioxol-5-yl-4-pyridin-2-yl-1H-imidazol-2-yl)benzamide] results in increased expression of SLA2 mRNA (PMID 27188386)
- [NOG protein co-treated with Mercuric Chloride co-treated with dorsomorphin co-treated with 4-(5-benzo(1,3)dioxol-5-yl-4-pyridin-2-yl-1H-imidazol-2-yl)benzamide] results in increased expression of SLC30A5 mRNA (PMID 27188386)
- [NOG protein co-treated with Mercuric Chloride co-treated with dorsomorphin co-treated with 4-(5-benzo(1,3)dioxol-5-yl-4-pyridin-2-yl-1H-imidazol-2-yl)benzamide] results in increased expression of SPP1 mRNA (PMID 27188386)
- [NOG protein co-treated with Mercuric Chloride co-treated with dorsomorphin co-treated with 4-(5-benzo(1,3)dioxol-5-yl-4-pyridin-2-yl-1H-imidazol-2-yl)benzamide] results in increased expression of VIRMA mRNA (PMID 27188386)
- [NOG protein co-treated with Mercuric Chloride co-treated with dorsomorphin co-treated with 4-(5-benzo(1,3)dioxol-5-yl-4-pyridin-2-yl-1H-imidazol-2-yl)benzamide] results in increased expression of XIAP mRNA (PMID 27188386)
- [NOG protein co-treated with Mercuric Chloride co-treated with dorsomorphin co-treated with 4-(5-benzo(1,3)dioxol-5-yl-4-pyridin-2-yl-1H-imidazol-2-yl)benzamide] results in increased expression of ZNF814 mRNA (PMID 27188386)
- [Mercuric Chloride results in increased abundance of Mercury] which results in increased expression of NOX4 protein (PMID 30359721)
- Mercuric Chloride promotes the reaction [sulforaphane results in increased expression of and results in increased activity of NQO1 protein] (PMID 21843634)
- Mercuric Chloride promotes the reaction [sulforaphane results in increased expression of NQO1 mRNA] (PMID 21843634)
- Mercuric Chloride promotes the reaction [Tetrachlorodibenzodioxin results in increased expression of and results in increased activity of NQO1 protein] (PMID 21843634)
- Mercuric Chloride promotes the reaction [Tetrachlorodibenzodioxin results in increased expression of NQO1 mRNA] (PMID 21843634)
- Mercuric Chloride results in increased expression of and results in increased activity of NQO1 protein (PMID 21843634)
- Estradiol promotes the reaction [Mercuric Chloride results in increased expression of PGR mRNA] (PMID 12746304)
- Estradiol promotes the reaction [Mercuric Chloride results in increased expression of PGR protein] (PMID 12746304)
- Fulvestrant inhibits the reaction [Mercuric Chloride results in increased expression of PGR mRNA] (PMID 12746304)
- Fulvestrant inhibits the reaction [Mercuric Chloride results in increased expression of PGR protein] (PMID 12746304)
- Mercuric Chloride promotes the reaction [Estradiol results in increased expression of PGR mRNA] (PMID 12746304)
- Mercuric Chloride promotes the reaction [Estradiol results in increased expression of PGR protein] (PMID 12746304)
- Mercuric Chloride results in increased expression of and results in increased secretion of PKM protein (PMID 24980261)
- RPGR gene SNP affects the susceptibility to Mercuric Chloride (PMID 25622337)
- Mercuric Chloride results in increased stability of and results in increased expression of SLC12A2-DT mRNA (PMID 24036268)
- [Mercuric Chloride results in decreased activity of SLC22A2 protein] which results in decreased uptake of Tetraethylammonium (PMID 17287197)
- Acetylcysteine inhibits the reaction [Mercuric Chloride results in decreased activity of SLC25A20 protein] (PMID 25849418)
- Dithioerythritol inhibits the reaction [Mercuric Chloride results in decreased activity of SLC25A20 protein] (PMID 25849418)
- Glutathione inhibits the reaction [Mercuric Chloride results in decreased activity of SLC25A20 protein] (PMID 25849418)
- Mercaptoethanol promotes the reaction [Mercuric Chloride inhibits the reaction [SLC3A2 protein results in increased uptake of Amino Acids, Peptides, and Proteins]] (PMID 9761775)
- Mercuric Chloride inhibits the reaction [SLC3A2 protein results in increased uptake of Amino Acids, Peptides, and Proteins] (PMID 9761775)
- Mercuric Chloride inhibits the reaction [lipopolysaccharide, E coli O55-B5 results in increased secretion of TNF protein] (PMID 36416909)
- Mercuric Chloride promotes the reaction [Lipopolysaccharides results in increased secretion of TNF protein] (PMID 20049214)
- 2-aminoethoxydiphenyl borate inhibits the reaction [Mercuric Chloride results in increased activity of TRPC5 protein] (PMID 21984481)
- Dithiothreitol inhibits the reaction [Mercuric Chloride results in increased activity of TRPC5 protein] (PMID 21984481)
- TRPC5 mRNA affects the susceptibility to Mercuric Chloride (PMID 21984481)
- Mercuric Chloride inhibits the reaction [Adenosine Diphosphate Ribose results in increased activity of TRPM2 protein] (PMID 22750002)
- Acetylcysteine inhibits the reaction [Mercuric Chloride results in decreased expression of TXN protein] (PMID 17959236)
- Mercuric Chloride inhibits the reaction [Lipopolysaccharides results in decreased expression of TXN protein] (PMID 17959236)
- Mercuric Chloride results in decreased activity of and affects the metabolism of TXN protein (PMID 18321861)
- sodium selenide inhibits the reaction [Mercuric Chloride results in decreased expression of TXN protein] (PMID 17959236)
- Mercuric Chloride promotes the reaction [Sodium Selenite results in increased expression of TXNRD1 mRNA] (PMID 24816296)
- Sodium Selenite inhibits the reaction [Mercuric Chloride results in decreased activity of TXNRD1 protein] (PMID 20810785)
- Sodium Selenite promotes the reaction [Mercuric Chloride results in increased expression of TXNRD1 mRNA] (PMID 24816296)
- Sodium Selenite promotes the reaction [Mercuric Chloride results in increased expression of TXNRD1 protein] (PMID 24816296)

Effects on cell and tissue processes:
- Mercuric Chloride inhibits the reaction [Arsenic Trioxide results in increased apoptotic process], in K562 Cells (PMID 25953102)
- Mercuric Chloride inhibits the reaction [Azacitidine promotes the reaction [Arsenic Trioxide results in increased apoptotic process]], in K562 Cells (PMID 25953102)
- Mercuric Chloride results in increased apoptotic process, in T-Lymphocytes (PMID 27714827)
- [[Cadmium Chloride results in increased abundance of Cadmium] co-treated with [Mercuric Chloride results in increased abundance of Mercury]] promotes the reaction [[[sodium arsenite results in increased abundance of Arsenic] which affects ATP metabolic process] which results in decreased abundance of Adenosine Triphosphate], in Hep G2 Cells, Intracellular Space (PMID 33497711)
- [Mercuric Chloride results in increased abundance of Mercury] which affects ATP metabolic process, in Hep G2 Cells, Intracellular Space (PMID 33497711)
- [[Mercuric Chloride results in increased abundance of Mercury] which affects ATP metabolic process] which results in decreased abundance of Adenosine Triphosphate, in Hep G2 Cells, Intracellular Space (PMID 33497711)
- Mercuric Chloride results in increased B cell activation, in Serum (PMID 7867088)
- [Mercuric Chloride results in increased abundance of Mercury] affects the reaction [Thrombin results in increased blood coagulation, fibrin clot formation], in Blood Platelets (PMID 30537864)
- Mercuric Chloride results in decreased cell communication, in Cells, Cultured (PMID 12528335)
- Mercuric Chloride results in decreased cell communication, in Keratinocytes (PMID 12528335)
- [Mercuric Chloride results in increased abundance of Mercury] which results in increased cell death, in Hep G2 Cells (PMID 33497711)
- Mercuric Chloride results in increased cell death, in Myeloid Progenitor Cells (PMID 31404653)
- Mercuric Chloride inhibits the reaction [Arsenic Trioxide results in decreased cell population proliferation], in K562 Cells (PMID 25953102)
- Mercuric Chloride inhibits the reaction [Azacitidine promotes the reaction [Arsenic Trioxide results in decreased cell population proliferation]], in K562 Cells (PMID 25953102)
- Mercuric Chloride results in decreased cell population proliferation, in Cell Line, Tumor (PMID 8560497)
- Mercuric Chloride results in decreased cell population proliferation, in Monocytes, Cell Line, Tumor (PMID 25458486)
- Mercuric Chloride results in decreased cell population proliferation, in Blood, Cells, Cultured (PMID 25458486)
- Mercuric Chloride results in decreased cell population proliferation, in Monocytes, Dendritic Cells, Cells, Cultured (PMID 25458486)
- Mercuric Chloride results in decreased cell population proliferation, in Kidney, Cell Line, Transformed (PMID 27888128)
- Mercuric Chloride results in decreased cell population proliferation, in T-Lymphocytes (PMID 27714827)
- Mercuric Chloride affects cellular metabolic process, in Hep G2 Cells (PMID 37172713)
- Mercuric Chloride affects cellular response to stress, in HeLa Cells (PMID 24036268)
- diallyl trisulfide inhibits the reaction [[Mercuric Chloride co-treated with Tetradecanoylphorbol Acetate] promotes the reaction [F3 protein results in increased coagulation]], in HL-60 Cells (PMID 35022635)
- Ethylmaleimide inhibits the reaction [[Mercuric Chloride co-treated with Tetradecanoylphorbol Acetate] promotes the reaction [F3 protein results in increased coagulation]], in HL-60 Cells (PMID 35022635)
- [Mercuric Chloride co-treated with Tetradecanoylphorbol Acetate] promotes the reaction [F3 protein results in increased coagulation], in HL-60 Cells (PMID 35022635)
- [[Cadmium Chloride results in increased abundance of Cadmium] co-treated with [Mercuric Chloride results in increased abundance of Mercury]] promotes the reaction [[sodium arsenite results in increased abundance of Arsenic] which results in increased cysteine-type endopeptidase activity], in Hep G2 Cells (PMID 33497711)
- [Mercuric Chloride results in increased abundance of Mercury] which results in decreased cysteine-type endopeptidase activity, in Hep G2 Cells (PMID 33497711)
- Mercuric Chloride inhibits the reaction [[ETV2 protein co-treated with GATA2 protein] results in increased endothelial to hematopoietic transition], in Pluripotent Stem Cells (PMID 31404653)
- [[Mercuric Chloride results in increased abundance of Mercury] which results in decreased glutathione biosynthetic process] which results in decreased abundance of Glutathione, in Monocytes, Cell Line (PMID 30359721)
- [[Cadmium Chloride results in increased abundance of Cadmium] co-treated with [Mercuric Chloride results in increased abundance of Mercury]] promotes the reaction [[[sodium arsenite results in increased abundance of Arsenic] which affects glutathione metabolic process] which results in decreased abundance of Glutathione], in Hep G2 Cells, Intracellular Space (PMID 33497711)
- [Mercuric Chloride results in increased abundance of Mercury] which affects glutathione metabolic process, in Hep G2 Cells, Intracellular Space (PMID 33497711)
- [[Mercuric Chloride results in increased abundance of Mercury] which affects glutathione metabolic process] which results in decreased abundance of Glutathione, in Hep G2 Cells, Intracellular Space (PMID 33497711)
- [Mercuric Chloride results in increased abundance of Mercury] which results in decreased glutathione transferase activity, in Monocytes, Cell Line (PMID 30359721)
- Mercuric Chloride results in increased lipid catabolic process, in Erythrocytes (PMID 22771764)
- Pravastatin inhibits the reaction [Mercuric Chloride results in increased lipid catabolic process], in Erythrocytes (PMID 22771764)
- Mercuric Chloride results in increased lipid oxidation, in Erythrocytes (PMID 23650045)
- naringin inhibits the reaction [Mercuric Chloride results in increased lipid oxidation], in Erythrocytes (PMID 23650045)
- [[Cadmium Chloride results in increased abundance of Cadmium] co-treated with [Mercuric Chloride results in increased abundance of Mercury]] promotes the reaction [[sodium arsenite results in increased abundance of Arsenic] which results in increased mitochondrial depolarization], in Hep G2 Cells (PMID 33497711)
- [[Cadmium Chloride results in increased abundance of Cadmium] co-treated with [sodium arsenite results in increased abundance of Arsenic]] promotes the reaction [[Mercuric Chloride results in increased abundance of Mercury] which results in increased mitochondrial depolarization], in Hep G2 Cells (PMID 33497711)
- [Mercuric Chloride results in increased abundance of Mercury] which results in increased mitochondrial depolarization, in Hep G2 Cells, Mitochondria (PMID 33497711)
- Mercuric Chloride results in increased mitochondrial depolarization, in Myeloid Progenitor Cells (PMID 31404653)
- [[sodium arsenite results in increased abundance of Arsenic] co-treated with [Mercuric Chloride results in increased abundance of Mercury]] promotes the reaction [[Cadmium Chloride results in increased abundance of Cadmium] which results in increased mitochondrial depolarization], in Hep G2 Cells (PMID 33497711)
- [[Mercuric Chloride results in increased abundance of Mercury] co-treated with [Copper Sulfate results in increased abundance of Copper]] results in increased platelet activation, in Blood Platelets (PMID 30537864)
- [[Mercuric Chloride results in increased abundance of Mercury] co-treated with [manganese chloride results in increased abundance of Manganese]] results in increased platelet activation, in Blood Platelets (PMID 30537864)
- [[[Mercuric Chloride results in increased abundance of Mercury] co-treated with [manganese chloride results in increased abundance of Manganese]] results in increased platelet activation] which results in increased pseudopodium, in Blood Platelets (PMID 30537864)
- [Mercuric Chloride results in increased abundance of Mercury] which results in increased platelet activation, in Blood Platelets (PMID 30537864)
- [[Mercuric Chloride results in increased abundance of Mercury] which results in increased platelet activation] which results in increased pseudopodium, in Blood Platelets (PMID 30537864)
- [[Mercuric Chloride results in increased abundance of Mercury] co-treated with [manganese chloride results in increased abundance of Manganese]] results in increased platelet aggregation, in Blood Platelets (PMID 30537864)
- Mercuric Chloride inhibits the reaction [IL2 protein results in decreased positive regulation of apoptotic process], in T-Lymphocytes, Cell Line (PMID 22910795)
- Mercuric Chloride affects positive regulation of cell death, in Hep G2 Cells (PMID 24816296)
- Mercuric Chloride results in increased positive regulation of cell death, in HeLa Cells (PMID 25849418)
- Mercuric Chloride results in increased positive regulation of cell death, in Monocytes (PMID 22910795)
- Mercuric Chloride results in increased positive regulation of cell death, in Granulocytes (PMID 22910795)
- Mercuric Chloride results in increased positive regulation of cell death, in Lymphocytes (PMID 22910795)
- CYBB protein promotes the reaction [Mercuric Chloride results in increased positive regulation of cell population proliferation], in Myeloid Cells, Cell Line, Tumor (PMID 25446860)
- diphenyleneiodonium inhibits the reaction [Mercuric Chloride results in increased positive regulation of cell population proliferation], in Myeloid Cells, Cell Line, Tumor (PMID 25446860)
- diphenyleneiodonium inhibits the reaction [Mercuric Chloride results in increased positive regulation of cell population proliferation], in Keratinocytes, Cell Line, Transformed (PMID 25446860)
- Mercuric Chloride results in increased positive regulation of cell population proliferation, in Myeloid Cells, Cell Line, Tumor (PMID 25446860)
- Mercuric Chloride results in increased positive regulation of cell population proliferation, in Keratinocytes, Cell Line, Transformed (PMID 25446860)
- Acetylcysteine inhibits the reaction [Mercuric Chloride inhibits the reaction [IL2 protein results in increased positive regulation of ERK1 and ERK2 cascade]], in T-Lymphocytes, Cell Line (PMID 22910795)
- Mercuric Chloride inhibits the reaction [IL2 protein results in increased positive regulation of ERK1 and ERK2 cascade], in T-Lymphocytes, Cell Line (PMID 22910795)
- Mercuric Chloride results in decreased positive regulation of glutathione peroxidase activity, in Erythrocytes (PMID 23650045)
- naringin inhibits the reaction [Mercuric Chloride results in decreased positive regulation of glutathione peroxidase activity], in Erythrocytes (PMID 23650045)
- Mercuric Chloride results in increased positive regulation of innate immune response, in Foreskin, Keratinocytes, Cells, Cultured (PMID 26456670)
- Mercuric Chloride results in increased positive regulation of innate immune response, in Skin, Keratinocytes, Cell Line (PMID 26456670)
- Mercuric Chloride inhibits the reaction [IL2 protein results in increased positive regulation of mitotic cell cycle], in T-Lymphocytes, Cell Line (PMID 22910795)
- CYBB protein promotes the reaction [Mercuric Chloride results in increased positive regulation of NAD(P)H oxidase activity], in Myeloid Cells, Cell Line, Tumor (PMID 25446860)
- diphenyleneiodonium inhibits the reaction [Mercuric Chloride results in increased positive regulation of NAD(P)H oxidase activity], in Myeloid Cells, Cell Line, Tumor (PMID 25446860)
- diphenyleneiodonium inhibits the reaction [Mercuric Chloride results in increased positive regulation of NAD(P)H oxidase activity], in Keratinocytes, Cell Line, Transformed (PMID 25446860)
- Mercuric Chloride results in increased positive regulation of NAD(P)H oxidase activity, in Myeloid Cells, Cell Line, Tumor (PMID 25446860)
- Mercuric Chloride results in increased positive regulation of NAD(P)H oxidase activity, in Keratinocytes, Cell Line, Transformed (PMID 25446860)
- NOX4 promotes the reaction [Mercuric Chloride results in increased positive regulation of NAD(P)H oxidase activity], in Keratinocytes, Cell Line, Transformed (PMID 25446860)
- Mercuric Chloride results in decreased positive regulation of nitric oxide biosynthetic process, in Erythrocytes (PMID 23650045)
- naringin inhibits the reaction [Mercuric Chloride results in decreased positive regulation of nitric oxide biosynthetic process], in Erythrocytes (PMID 23650045)
- Mercuric Chloride inhibits the reaction [IL2 protein results in increased positive regulation of protein kinase B signaling], in T-Lymphocytes, Cell Line (PMID 22910795)
- Mercuric Chloride results in increased positive regulation of reactive oxygen species metabolic process, in Keratinocytes (PMID 18409822)
- Mercuric Chloride results in increased positive regulation of reactive oxygen species metabolic process, in Cells, Cultured (PMID 18409822)
- Mercuric Chloride results in decreased positive regulation of T cell proliferation, in Leukocytes, Mononuclear (PMID 22910795)
- Mercuric Chloride inhibits the reaction [IL2 protein results in increased positive regulation of tyrosine phosphorylation of STAT protein], in T-Lymphocytes, Cell Line (PMID 22910795)
- Mercuric Chloride results in increased protein oxidation, in Erythrocytes (PMID 22771764, 23650045)
- naringin inhibits the reaction [Mercuric Chloride results in increased protein oxidation], in Erythrocytes (PMID 23650045)
- Pravastatin inhibits the reaction [Mercuric Chloride results in increased protein oxidation], in Erythrocytes (PMID 22771764)
- Bucladesine inhibits the reaction [Mercuric Chloride results in increased reactive oxygen species biosynthetic process], in Keratinocytes, Mitochondria (PMID 22240155)
- calphostin C inhibits the reaction [Mercuric Chloride results in increased reactive oxygen species biosynthetic process], in Keratinocytes, Mitochondria (PMID 22240155)
- [[Mercuric Chloride results in increased abundance of Mercury] which results in increased reactive oxygen species biosynthetic process] which results in increased abundance of Reactive Oxygen Species, in Monocytes, Cell Line (PMID 30359721)
- Mercuric Chloride results in increased reactive oxygen species biosynthetic process, in Keratinocytes, Mitochondria (PMID 22240155)
- Tretinoin inhibits the reaction [Mercuric Chloride results in increased reactive oxygen species biosynthetic process], in Keratinocytes, Mitochondria (PMID 22240155)
- [[Cadmium Chloride results in increased abundance of Cadmium] co-treated with [Mercuric Chloride results in increased abundance of Mercury]] promotes the reaction [[[sodium arsenite results in increased abundance of Arsenic] which affects reactive oxygen species metabolic process] which results in decreased abundance of Reactive Oxygen Species], in Hep G2 Cells, Intracellular Space (PMID 33497711)
- [Mercuric Chloride results in increased abundance of Mercury] which affects reactive oxygen species metabolic process, in Hep G2 Cells, Intracellular Space (PMID 33497711)
- [[Mercuric Chloride results in increased abundance of Mercury] which affects reactive oxygen species metabolic process] which results in decreased abundance of Reactive Oxygen Species, in Hep G2 Cells, Intracellular Space (PMID 33497711)
- Mercuric Chloride affects regulation of mitochondrial membrane potential, in Hep G2 Cells, Mitochondria (PMID 37172713)
- Mercuric Chloride results in decreased respiratory electron transport chain, in Kidney Tubules, Proximal, Cells, Cultured, Mitochondria (PMID 25926417)
- Mercuric Chloride results in increased T cell migration, in Skin (PMID 7763084)
- Mercaptoethanol inhibits the reaction [Mercuric Chloride inhibits the reaction [AQP3 protein results in increased water transport]], in Oocytes, Cells, Cultured (PMID 9124401)
- Mercuric Chloride inhibits the reaction [AQP3 protein results in increased water transport], in Oocytes, Cells, Cultured (PMID 9124401)
- Mercuric Chloride inhibits the reaction [AQP9 protein results in increased water transport], in Oocytes (PMID 9514918)
- Mercuric Chloride results in decreased water transport, in Spermatozoa (PMID 19840149)
